Organism: Homo sapiens
Source: PanglaoDB, cell type

Members (12):
ADGRE1, CCR3, CD86, HMOX1, MERTK, NR1H3, SIGLEC1, SLC11A1, SLC40A1, SPIC, TREML4, VCAM1

Category: Red pulp macrophages